SynGO synapse annotation of Nos1ap
GO-CAM causal activity model. Organism: Rattus norvegicus.
Rationale: [Fig.4: "NOS1AP and Scrib colocalize to synaptophysin-positive presynaptic specializations in axons." - "Together with our results showing that Scrib associates with presynaptic proteins, these localization data suggest that NOS1AP localizes with Scrib to presynaptic specializations, where it may play a role in synaptic vesicle dynamics and active zone formation."] Fig.5: "NOS1AP and Scrib colocalize in dendrites" - "We cotransfected dissociated rat hippocampal neurons with constructs encoding YFP-NOS1AP, CFP-Scrib, and RFP-synaptophysin. We saw colocalization of all three markers, supporting the notion that NOS1AP and Scrib could play a role presynaptically (Fig. 4G-J, arrows). This analysis showed colocalization of YFP-NOS1AP and actin in spine heads (Fig. 5K-M, arrows), supporting the notion that NOS1AP is found in dendritic spines. Together, these data suggest that NOS1AP and Scrib proteins can localize postsynaptically in dendritic spines.". Experimental description: - "Hippocampal neurons were isolated from E18 rat embryos as previously reported (Krueger et al., 2003). " - Overexpressed NOS1AP is of rat species: "Supplemental Figure 2. Rat NOS1APc cDNA sequence"
Gene products: Nos1ap

Annotated activities:
1. activity of Nos1ap [cell-based assay, confocal microscopy, immunodetection assay, over expression analysis: PMID 20357130]
   occurs in: postsynapse (part of glutamatergic synapse (part of hippocampal formation)) [PMID 20357130]